Pathway figure: p62 in osteoclast signaling and protein trafficking
Paper: The adaptor protein p62/SQSTM1 in osteoclast signaling pathways. Stephen McManus, et al. J Mol Signal. 2012;7:1-1. PMC3309942, F2
Automatic matches of the figure's words to Homo sapiens gene names (unchecked): TRAF6, CYLD, PDK1, TAB2

Caption: p62 in osteoclast signaling and protein trafficking. The binding of RANKL to the receptor protein RANK at the plasma membrane induces the formation of a trimer, triggering the recruitment of a series of adaptor proteins. TRAF6 catalyses Lys63-linked autoubiquitination via intrinsic E3 ubiquitin ligase activity, which is regulated by the UBA domain of p62, and eventually deubiquitinated post-recruitment of CYLD to p62. In the interim, this ubiquitination permits activation of the TAB1-TAB2-TAK1 complex, in turn activating the MAP kinases, as well as NF-κB-inducing kinase (NIK), which leads to phosphorylation and activation of IKKβ. Activation of TRAF6 and p62 also leads to activation of the Akt/PKB pathway. Simultaneously, p62 binds aPKC through its N-terminal PB1, allowing for the phosphorylation of IKKβ by the aPKC. Once activated, IKKβ phosphorylates IκB, which is subsequently ubiquitinated, and degraded through the proteasome system, liberating NF-κB to translocate to the nucleus and interact with transcription promoters.
